Category: Fahr's syndrome (disorder)
Organism: Homo sapiens
Source: DisGeNet, disease

Members (4):
PDGFB, PDGFRB, SLC20A2, XPR1